Organism: Rattus norvegicus
Source: CORUM 5.0

Subunits:
1. Gabra5
2. Gabrb3
3. Gabrg3

Complex: Gabra5-Gabrb3-Gabrg3 complex